# Intellectual Disability
Organism: Homo sapiens
Source: DisGeNet, disease

Members (2030):
- A2ML1, AAAS, AARS1, AASS, ABAT, ABCB11, ABCB7, ABCC6, ABCC8, ABCC9, ABCD1, ABCD4, ABCG5, ABHD12, ABHD5, ACAD9, ACADM, ACADS, ACADSB, ACADVL, ACAN, ACAT1, ACBD6, ACE2, ACIN1, ACO2, ACOT9, ACOX1, ACP5, ACSF3, ACSL4, ACTA2, ACTB, ACTG1, ACTL6A, ACTL6B, ACVR1, ACY1, ADAR, ADCY5, ADGRG1, ADGRG4, ADGRG6, ADGRV1, ADK, ADNP, ADRA2B, ADSL, AFF2, AFF3
- AFF4, AFG2A, AFG3L2, AFP, AGA, AGK, AGL, AGO1, AGPAT2, AGPS, AGT, AGTR2, AGXT, AHCY, AHDC1, AHI1, AIFM1, AIMP1, AIPL1, AIRE, AK1, AK2, AKAP17A, AKAP4, AKAP6, AKR1C2, AKR1D1, AKT1, AKT3, ALDH18A1, ALDH1A3, ALDH3A2, ALDH4A1, ALDH5A1, ALDH7A1, ALDOA, ALDOB, ALG11, ALG12, ALG13, ALG2, ALG3, ALG6, ALG8, ALG9, ALMS1, ALPL, ALS2, ALX1, ALX3
- ALX4, AMER1, AMPD2, ANK3, ANKH, ANKRD11, ANO10, ANO3, ANO5, ANTXR1, AP1S1, AP1S2, AP3B1, AP3B2, AP4B1, AP4E1, AP4M1, AP4S1, AP5Z1, APC, APTX, AQP7, AR, ARCN1, ARFGEF2, ARG1, ARHGAP31, ARHGAP36, ARHGAP6, ARHGEF2, ARHGEF4, ARHGEF6, ARHGEF9, ARID1A, ARID1B, ARID2, ARIH1, ARL13B, ARL14EP, ARL6, ARMC9, ARSA, ARSB, ARSF, ARSL, ARV1, ARX, ASAH1, ASB12, ASCC3
- ASCL1, ASH1L, ASL, ASMT, ASMTL, ASPA, ASPH, ASPM, ASS1, ASXL1, ASXL2, ASXL3, ATAD3A, ATCAY, ATIC, ATL1, ATN1, ATP13A2, ATP1A2, ATP1A3, ATP2A2, ATP2B3, ATP6AP2, ATP6V0A2, ATP6V1B1, ATP6V1B2, ATP7A, ATP7B, ATP8A2, ATP8B1, ATRX, ATXN10, ATXN3, ATXN3L, ATXN7, AUH, AUTS2, AVP, AVPR2, AWAT2, B3GALNT2, B3GALT6, B3GLCT, B4GALNT1, B4GALT1, B4GALT7, B9D1, BBS1, BBS10, BBS12
- BBS2, BBS4, BBS5, BBS7, BBS9, BCAP31, BCKDHA, BCKDHB, BCKDK, BCL11A, BCOR, BCORL1, BCS1L, BDNF, BDP1, BEAN1, BFSP2, BGN, BHLHA9, BICD2, BIN1, BLM, BLTP1, BMP15, BMP4, BMPER, BMPR1B, BOLA3, BPIFB6, BPNT2, BPTF, BRAF, BRAT1, BRCA2, BRF1, BRIP1, BRPF1, BRWD3, BSCL2, BSND, BTD, BTK, BUB1B, C12orf57, C19orf12, C2CD3, C9orf72, CA2, CA5A, CA8
- CACNA1A, CACNA1C, CACNA1D, CACNA1F, CACNA1G, CACNA1H, CACNA2D3, CACNG2, CALCA, CAMK2A, CAMK2B, CAMK2G, CAMTA1, CANT1, CAP1, CAPN10, CAPRIN1, CARS2, CASK, CASP2, CASR, CBL, CBS, CC2D1A, CC2D2A, CCBE1, CCDC22, CCDC39, CCDC40, CCDC65, CCDC78, CCDC88A, CCDC88C, CCN2, CCNA2, CCNB3, CCND2, CCNO, CCT5, CD96, CD99, CDC42, CDC45, CDC6, CDH11, CDH15, CDH23, CDH3, CDK10, CDK13
- CDK16, CDK19, CDK5R1, CDK5RAP2, CDK8, CDKL5, CDKN1C, CDON, CDT1, CENPF, CEP104, CEP135, CEP152, CEP290, CEP41, CEP57, CEP63, CEP83, CERT1, CFAP418, CFAP47, CFP, CHAMP1, CHD2, CHD4, CHD7, CHD8, CHKB, CHL1, CHMP1A, CHRDL1, CHRNA2, CHRNA4, CHRNB2, CHRNG, CHST14, CHST3, CHSY1, CHUK, CIB2, CIC, CISD2, CKAP2L, CLCN2, CLCN4, CLCN5, CLCN7, CLCNKA, CLCNKB, CLDN19
- CLIC2, CLN3, CLN5, CLN6, CLN8, CLP1, CLPB, CLPP, CMC4, CNDP1, CNKSR1, CNKSR2, CNNM2, CNOT3, CNTN3, CNTN4, CNTNAP2, COA3, COA5, COA8, COASY, COG1, COG4, COG5, COG7, COG8, COL10A1, COL11A1, COL11A2, COL18A1, COL1A2, COL25A1, COL2A1, COL4A2, COL4A3, COL4A4, COL4A6, COL6A1, COL6A3, COL9A1, COLEC10, COLEC11, COMP, COQ2, COQ4, COQ5, COQ8A, COQ9, COX10, COX14
- COX15, COX6B1, COX7B, CPA6, CPAP, CPD, CPS1, CPXCR1, CRADD, CRB1, CRB2, CRBN, CREBBP, CRLF2, CRPPA, CRX, CRYAA, CRYBA1, CRYBA4, CRYBB1, CRYBB2, CRYBB3, CRYGC, CRYGD, CSF1R, CSF2RA, CSNK1G1, CSNK2A1, CSNK2B, CSPP1, CSTB, CSTF2, CTC1, CTCF, CTDP1, CTNNB1, CTNND2, CTNS, CTPS2, CTSA, CTSD, CTSF, CTSK, CTTNBP2, CUL3, CUL4B, CUL7, CUX2, CWC27, CXorf58
- CYB5R3, CYC1, CYP1B1, CYP27A1, CYP2U1, CYP7B1, D2HGDH, DAB1, DACT1, DAG1, DARS2, DBT, DCAF17, DCC, DCHS1, DCHS2, DCTN1, DCX, DDB2, DDC, DDHD1, DDHD2, DDOST, DDR2, DDX11, DDX3X, DDX53, DEAF1, DECR1, DENND5A, DEPDC5, DGKH, DHCR24, DHCR7, DHFR, DHODH, DHRSX, DHTKD1, DHX30, DIAPH1, DIAPH2, DIP2B, DIPK2A, DIS3L2, DISC1, DKC1, DLAT, DLD, DLG1, DLG2
- DLG3, DLG4, DLGAP2, DLL3, DLL4, DMD, DMP1, DMPK, DMXL2, DNA2, DNAAF11, DNAAF19, DNAAF3, DNAAF4, DNAJC12, DNAJC19, DNAJC3, DNM1, DNM2, DNMT1, DNMT3A, DNMT3B, DOCK11, DOCK3, DOCK6, DOCK7, DOCK8, DOLK, DPAGT1, DPF1, DPF2, DPF3, DPM1, DPM2, DPM3, DPP6, DPYD, DRD2, DSCAM, DSPP, DVL1, DVL3, DYM, DYNC1H1, DYNC2H1, DYNC2I1, DYNC2I2, DYRK1A, EBF3, EBP
- ECEL1, EDA, EDNRA, EDNRB, EED, EEF1A2, EEF1B2, EFNB1, EFTUD2, EGR2, EHMT1, EIF2AK3, EIF2S3, EIF4A3, EIF4G1, ELAC2, ELK1, ELN, ELOVL4, ELOVL5, ELP2, EML1, EMX2, EN2, ENOX2, ENPP1, ENTPD1, EOGT, EOMES, EP300, EPB41L1, EPG5, EPM2A, EPPK1, EPRS1, ERCC1, ERCC2, ERCC3, ERCC4, ERCC5, ERCC6, ERCC6L2, ERCC8, ERF, ERLIN2, ERMARD, ESCO2, ESX1, ETFA, ETFB
- ETFDH, ETHE1, EVC, EVC2, EXOSC3, EXT1, EXT2, EXTL3, EYA1, EZH2, F5, FA2H, FAAH2, FAH, FAM111A, FAM111B, FAM120C, FAM161A, FAM20A, FAM20C, FAM47B, FANCA, FANCB, FANCC, FANCD2, FANCE, FANCF, FANCG, FANCI, FAR1, FASN, FAT4, FBLN5, FBN1, FBN2, FBP1, FBXL4, FBXO25, FBXO7, FBXO8, FBXW4, FDXR, FERRY3, FGD1, FGD4, FGF10, FGF12, FGF14, FGF3, FGFR1
- FGFR2, FGFR3, FH, FHL1, FIBP, FIG4, FKBP14, FKBP6, FKBPL, FKRP, FKTN, FLAD1, FLNA, FLNB, FLT4, FLVCR1, FLVCR2, FMN2, FMR1, FOLR1, FOXC1, FOXC2, FOXE1, FOXE3, FOXF1, FOXG1, FOXN1, FOXP1, FOXP2, FOXP3, FOXRED1, FRAS1, FREM1, FREM2, FRMD7, FRMPD4, FRY, FTCD, FTL, FTO, FTSJ1, FUCA1, FXN, FYCO1, FZD3, FZD6, G6PC3, GAA, GAB3, GABBR2
- GABRA1, GABRA5, GABRB3, GABRG2, GABRG3, GABRQ, GAD1, GALC, GALE, GALK1, GALNS, GALT, GAMT, GAN, GAS8, GATA4, GATA6, GATAD2B, GATM, GBA1, GBA2, GBE1, GCDH, GCH1, GCK, GCSH, GDAP1, GDF5, GDF6, GDI1, GEMIN4, GFAP, GFER, GFM1, GIGYF2, GJA1, GJA3, GJA8, GJB1, GJB2, GJB3, GJC2, GK, GLB1, GLDC, GLE1, GLI2, GLI3, GLIS3, GLMN
- GLRA1, GLRA2, GLUD1, GLUL, GLYCTK, GM2A, GMPPA, GMPPB, GNAI1, GNAI3, GNAL, GNAO1, GNAS, GNB1, GNPAT, GNPTAB, GNPTG, GNS, GON4L, GORAB, GOSR2, GPAA1, GPC3, GPHN, GPR179, GPRASP1, GPSM2, GRB14, GRHL3, GRIA1, GRIA2, GRIA3, GRIA4, GRID2, GRIK2, GRIN1, GRIN2A, GRIN2B, GRIP1, GRM1, GRM6, GRN, GSPT2, GSS, GTF2H5, GTF3C3, GTPBP3, GTPBP8, GUCY2C, GUSB
- GYS2, H1-4, H3-3A, H3-4, H4C4, HACE1, HADH, HADHA, HARS2, HAUS7, HAX1, HCCS, HCFC1, HCN1, HDAC4, HDAC6, HDAC8, HECW2, HEPACAM, HERC1, HERC2, HESX1, HEXA, HEXB, HGSNAT, HIBCH, HINT1, HIVEP2, HK1, HLCS, HMGB3, HMGCL, HMGCS2, HNF4A, HNRNPH2, HNRNPK, HNRNPU, HOXA1, HOXA13, HOXC13, HOXD10, HOXD13, HPD, HPGD, HPRT1, HPS1, HPSE2, HRAS, HS6ST2, HSD17B10
- HSD17B4, HSD3B7, HSF4, HSPD1, HSPG2, HTRA2, HTT, HUWE1, HYAL1, HYCC1, HYDIN, HYLS1, IARS1, IARS2, IDH2, IDS, IDUA, IER3IP1, IFIH1, IFITM5, IFNAR2, IFT122, IFT140, IFT172, IFT43, IFT80, IGBP1, IGF1, IGF1R, IGF2, IGHMBP2, IGSF1, IHH, IKBKG, IL11RA, IL1RAPL1, IL1RAPL2, IL3RA, ILF2, INF2, INPP4A, INPP5E, INPP5K, INPPL1, INSR, INTS1, INTS6L, INTS8, IQSEC2, IRAK1
- IRF6, IRX5, ISCA2, ITCH, ITGA3, ITGA4, ITGA7, ITGB6, ITIH6, ITPA, ITPR1, IVD, JAG1, JAGN1, JAK3, JAM3, KANK1, KANSL1, KARS1, KAT5, KAT6A, KAT6B, KATNAL2, KBTBD13, KCNA1, KCNA2, KCNB1, KCNC1, KCNC3, KCND1, KCND3, KCNE1, KCNH1, KCNH5, KCNJ10, KCNJ11, KCNJ6, KCNK12, KCNK9, KCNMA1, KCNQ2, KCNQ3, KCNQ5, KCNT1, KCTD1, KCTD3, KCTD7, KDM1A, KDM3B, KDM5A
- KDM5B, KDM5C, KDM6A, KDM6B, KIAA0586, KIDINS220, KIF11, KIF14, KIF1A, KIF1C, KIF21A, KIF22, KIF26B, KIF2A, KIF4A, KIF5A, KIF5C, KIF7, KIFBP, KIRREL3, KIT, KLF1, KLF8, KLHL15, KLHL21, KLHL34, KLHL40, KLHL7, KMT2A, KMT2B, KMT2C, KMT2D, KMT2E, KMT5B, KNL1, KPTN, KRAS, KRIT1, L1CAM, L2HGDH, LAMA1, LAMA2, LAMB1, LAMC3, LAMP2, LARGE1, LARP7, LARS2, LAS1L, LBR
- LDB3, LEMD3, LETM1, LFNG, LGI1, LGI4, LHFPL3, LHX3, LHX4, LIG4, LIMK1, LINS1, LITAF, LMBRD1, LMNA, LMX1B, LONP1, LOXHD1, LRAT, LRP1, LRP2, LRP4, LRP5, LRPPRC, LRRK1, LRRK2, LTBP2, LTBP3, LYST, MAB21L2, MACC1, MADD, MAF, MAFB, MAGEA11, MAGEB1, MAGEB10, MAGEB2, MAGEC1, MAGEC3, MAGED1, MAGEE2, MAGEL2, MAGI2, MAGIX, MAGT1, MAN1B1, MAN2B1, MANBA, MAOA
- MAOB, MAP2K1, MAP2K2, MAP3K1, MAP3K15, MAP7D3, MAPK10, MAPRE2, MAPT, MARS2, MASP1, MAT1A, MBD5, MBNL3, MBOAT7, MBTPS2, MC2R, MCC, MCCC1, MCCC2, MCEE, MCM9, MCOLN1, MCPH1, MDH2, MECP2, MECR, MED12, MED13L, MED17, MED23, MED25, MEF2C, MEGF10, MEGF8, MEIS2, MESP2, MET, METTL23, MFF, MFRP, MFSD2A, MFSD8, MGAT2, MGAT5B, MGP, MIB1, MICU1, MID1, MIR17HG
- MKKS, MKS1, MLC1, MLH1, MLYCD, MMAA, MMAB, MMACHC, MMADHC, MMP13, MMP21, MNX1, MOCS1, MOCS2, MOGS, MORC4, MPDU1, MPDZ, MPI, MPLKIP, MPV17, MPZ, MRAP, MRE11, MRPS22, MSL3, MSMO1, MSX1, MSX2, MTF1, MTFMT, MTHFR, MTM1, MTMR1, MTMR14, MTMR2, MTMR8, MTO1, MTOR, MTPAP, MTR, MTTP, MVK, MXRA5, MYBPC1, MYCN, MYH10, MYH3, MYH8, MYH9
- MYO1D, MYO1G, MYO5A, MYO5B, MYO7A, MYT1L, Mgu, NAA10, NAA15, NACC1, NADK2, NAGA, NAGLU, NAGS, NALCN, NANS, NBAS, NBN, NCKAP1, NDE1, NDN, NDP, NDRG1, NDST1, NDUFA10, NDUFA11, NDUFA12, NDUFA9, NDUFAF2, NDUFAF3, NDUFAF5, NDUFS1, NDUFS2, NDUFS3, NDUFS4, NDUFS7, NDUFS8, NDUFV1, NEB, NECAB2, NECTIN1, NEDD4L, NEFL, NEK1, NEU1, NEXMIF, NF1, NFIA, NFIX, NFU1
- NGF, NGLY1, NHEJ1, NHLRC1, NHP2, NHS, NIPA1, NIPBL, NKAP, NKX2-1, NKX2-5, NKX3-2, NLGN3, NLGN4X, NLRP3, NMNAT1, NODAL, NOG, NONO, NOP56, NOTCH2, NPC1, NPC2, NPHP1, NPHP3, NPHP4, NPHS1, NPHS2, NPR2, NPR3, NR1I3, NR2F1, NR2F2, NR5A1, NRAS, NRK, NRXN1, NRXN2, NRXN3, NSD1, NSDHL, NSUN2, NT5C2, NT5C3A, NTF4, NTM, NTNG1, NTRK1, NUBPL, NUP107
- NUP188, NUP62, NXF5, NYX, OBSL1, OCLN, OCRL, ODAD1, ODAD2, ODF2L, OFD1, OGT, OPA3, OPHN1, OR5M1, ORC1, ORC4, ORC6, OSGEP, OTC, OTOGL, OTUD6B, OTULIN, OTX2, OXCT1, P2RY4, P2RY8, P3H1, P4HB, PABPC5, PACS1, PAFAH1B1, PAH, PAK3, PALB2, PANK2, PAPSS2, PARK7, PARN, PARP1, PASD1, PAX2, PAX3, PAX6, PAX7, PAX8, PAX9, PBRM1, PBX1, PCBD1
- PCCA, PCCB, PCDH10, PCDH12, PCDH19, PCGF2, PCLO, PCNT, PCYT1A, PDCD10, PDE4D, PDE6G, PDGFB, PDGFRB, PDHA1, PDHX, PDSS1, PDSS2, PDYN, PECR, PEPD, PET100, PEX1, PEX10, PEX11B, PEX12, PEX13, PEX14, PEX16, PEX19, PEX26, PEX3, PEX5, PEX6, PEX7, PGAP1, PGAP2, PGAP3, PGK1, PGM1, PGM3, PGRMC1, PHACTR1, PHC1, PHF10, PHF21A, PHF6, PHF8, PHGDH, PHIP
- PHKA1, PHKA2, PHKG2, PHOX2B, PIEZO2, PIGA, PIGC, PIGH, PIGL, PIGN, PIGO, PIGQ, PIGT, PIGV, PIGW, PIGY, PIK3C3, PIK3CA, PIK3R1, PIK3R2, PIN4, PINK1, PITX2, PITX3, PJA1, PKD1L1, PKHD1, PLA2G6, PLAA, PLCB1, PLCE1, PLCXD1, PLEC, PLK4, PLOD1, PLOD2, PLOD3, PLP1, PLPBP, PLXNB3, PMM2, PMP22, PMS2, PNKD, PNKP, PNPLA6, PNPO, PNPT1, POC1A, POC1B
- POGLUT1, POGZ, POLA1, POLG, POLR1C, POLR1D, POLR3A, POLR3B, POMGNT1, POMGNT2, POMT1, POMT2, PORCN, POU1F1, PPA2, PPM1D, PPOX, PPP1CB, PPP1R15B, PPP1R1B, PPP2R1A, PPP2R2B, PPP2R5D, PPP3CA, PPT1, PQBP1, PRDM12, PRDX4, PREPL, PRICKLE1, PRICKLE2, PRICKLE3, PRKAR1A, PRKCG, PRKD1, PRKRA, PRMT7, PRMT9, PRODH, PROP1, PROX2, PRPS1, PRRG1, PRRG3, PRRT2, PRSS12, PRSS56, PRUNE1, PRX, PSAP
- PSAT1, PSEN1, PSMA7, PSMB8, PSMD10, PSMD12, PSPH, PTCH1, PTCHD1, PTDSS1, PTEN, PTF1A, PTH1R, PTHLH, PTPN11, PTPN21, PTPN23, PTS, PUDP, PUF60, PURA, PUS1, PYCR1, PYCR2, PYGL, QARS1, QDPR, QKI, QRICH1, RAB11B, RAB18, RAB23, RAB27A, RAB39B, RAB3GAP1, RAB3GAP2, RAB40AL, RABL6, RAC1, RAD21, RAD50, RAD51C, RAF1, RAI1, RALGDS, RANBP17, RAPGEF1, RAPSN, RARB, RARS2
- RASA1, RAX, RBBP8, RBFOX1, RBM10, RBM28, RBM8A, RBPJ, RECQL4, REEP1, REEP2, RELN, RENBP, RERE, RET, RETREG1, RFT1, RFX6, RGN, RGS7, RHEB, RIGI, RIMS1, RIPK4, RIT1, RLIM, RMND1, RNASEH2A, RNASEH2B, RNASEH2C, RNASET2, RNF113A, RNF125, RNF135, RNF168, RNF216, ROBO3, ROGDI, ROR2, RPE65, RPGRIP1L, RPL10, RPS19, RPS23, RPS6KA3, RRM2B, RSPH1, RSPH3, RSPO4, RTEL1
- RTL9, RTN2, RTN4IP1, RTTN, RUBCN, RUNX2, RYR1, RYR3, SACS, SALL1, SALL4, SAMD9, SAMHD1, SATB2, SBDS, SBF2, SC5D, SCAPER, SCARB2, SCARF2, SCN11A, SCN1A, SCN1B, SCN2A, SCN3A, SCN4A, SCN8A, SCN9A, SCO1, SCO2, SCRIB, SDCCAG8, SDHA, SDHAF1, SEC23B, SELENOI, SERAC1, SETBP1, SETD1A, SETD1B, SETD2, SETD5, SETDB2, SETX, SF3B4, SGCA, SGCE, SGPL1, SGSH, SH3PXD2B
- SH3TC2, SHANK1, SHANK2, SHANK3, SHH, SHOC2, SHOX, SHROOM2, SHROOM4, SIGMAR1, SIK1, SIL1, SIN3A, SIX1, SIX3, SIX5, SKI, SKIC2, SKIC3, SLC12A5, SLC12A6, SLC13A5, SLC16A2, SLC17A5, SLC19A3, SLC20A2, SLC22A5, SLC25A12, SLC25A13, SLC25A15, SLC25A19, SLC25A20, SLC25A22, SLC25A24, SLC25A26, SLC25A38, SLC25A53, SLC25A6, SLC26A2, SLC26A9, SLC27A4, SLC2A1, SLC2A10, SLC2A2, SLC30A9, SLC31A1, SLC33A1, SLC35A1, SLC35A2, SLC35C1
- SLC35D1, SLC39A13, SLC39A14, SLC39A8, SLC45A1, SLC46A1, SLC4A10, SLC4A11, SLC4A4, SLC52A3, SLC5A2, SLC5A5, SLC6A1, SLC6A17, SLC6A19, SLC6A3, SLC6A4, SLC6A5, SLC6A8, SLC6A9, SLC7A7, SLC9A6, SLC9A9, SLX4, SMAD3, SMAD4, SMARCA1, SMARCA2, SMARCA4, SMARCAL1, SMARCB1, SMARCC1, SMARCC2, SMARCD1, SMARCD2, SMARCD3, SMARCE1, SMC1A, SMC3, SMCHD1, SMO, SMOC1, SMPD1, SMPD4, SMS, SNAP29, SNCA, SNIP1, SNRPB, SNTG1
- SNX14, SNX3, SOBP, SON, SOS1, SOX10, SOX11, SOX17, SOX2, SOX3, SOX5, SOX9, SPAG1, SPART, SPAST, SPECC1L, SPEG, SPG11, SPG21, SPG7, SPRED1, SPRTN, SPRY3, SPTAN1, SPTBN2, SPTLC1, SPTLC2, SRCAP, SRD5A3, SREBF2, SRGAP3, SRPX2, SRY, SSR4, ST3GAL3, ST3GAL5, STAB2, STAG1, STAMBP, STAR, STARD8, STAT1, STAT5B, STIL, STRA6, STRADA, STS, STT3A, STT3B, STUB1
- STX11, STX1B, STX3, STXBP1, SUCLG1, SUMF1, SUOX, SURF1, SVBP, SYN1, SYNCRIP, SYNE1, SYNGAP1, SYNJ1, SYP, SYT14, SYTL4, SYTL5, SZT2, TAB2, TACO1, TAF1, TAF13, TAF2, TAF6, TAF7L, TAFAZZIN, TANC2, TANGO2, TAOK1, TARDBP, TAT, TBC1D23, TBC1D24, TBC1D8B, TBCD, TBCE, TBCK, TBL1XR1, TBP, TBR1, TBX15, TBX20, TBX22, TBX3, TBX4, TBX5, TBXAS1, TCEAL3, TCF12
- TCF20, TCF4, TCN2, TCOF1, TCTN1, TCTN2, TCTN3, TECPR2, TECR, TEK, TENM1, TEPSIN, TERT, TFAP2A, TFAP2B, TFB2M, TFE3, TFG, TGDS, TGFB2, TGFB3, TGFBR1, TGFBR2, TGIF1, TGM6, TH, THAP1, THOC2, THOC6, THRA, THRB, THUMPD1, TIMM8A, TINF2, TK2, TKTL1, TLK2, TLR8, TM4SF20, TMCO1, TMEM126B, TMEM132E, TMEM135, TMEM165, TMEM216, TMEM231, TMEM237, TMEM240, TMEM260, TMEM67
- TMEM70, TMLHE, TMPRSS6, TMTC3, TNIK, TNKS2, TNPO2, TNRC6B, TOE1, TP63, TPH2, TPK1, TPP1, TRAK1, TRAPPC11, TRAPPC12, TRAPPC2, TRAPPC6A, TRAPPC6B, TRAPPC9, TREX1, TREX2, TRHR, TRIM32, TRIM37, TRIP11, TRIP12, TRIP13, TRIT1, TRMT1, TRMT10A, TRPM1, TRPS1, TRPV4, TSC1, TSC2, TSC22D3, TSEN2, TSEN34, TSEN54, TSFM, TSHB, TSHR, TSPAN7, TSPAN8, TTBK2, TTC19, TTC7A, TTC8, TTI2
- TTN, TTPA, TTR, TUBA1A, TUBA8, TUBAL3, TUBB2A, TUBB2B, TUBB3, TUBB4A, TUBGCP4, TUBGCP6, TUFM, TUSC3, TWIST1, TWIST2, TXNL4A, TYRP1, UBA5, UBE2A, UBE3A, UBE3B, UBR1, UBR4, UBR7, UBTF, UGT1A1, UMPS, UNC13A, UNC80, UPB1, UPF3B, UQCRB, UQCRQ, UROC1, USB1, USP18, USP27X, USP7, USP9X, UTP14A, UVSSA, VAMP1, VAMP7, VDR, VIP, VIPAS39, VLDLR, VMA22, VPS13B
- VPS33B, VPS35, VPS53, VRK1, VSX2, WAC, WASF1, WASHC5, WDFY3, WDPCP, WDR11, WDR13, WDR19, WDR26, WDR35, WDR45, WDR45B, WDR62, WDR73, WDR81, WFS1, WNK3, WNT10B, WNT3, WNT4, WNT5A, WNT7A, WRAP53, WRN, WT1, WWC3, WWOX, WWTR1, XIAP, XK, XKRX, XPA, XPC, XPNPEP3, XRCC4, YAP1, YWHAG, YY1, ZBTB16, ZBTB18, ZBTB20, ZBTB24, ZBTB40, ZC3H14, ZC4H2
- ZCCHC12, ZCCHC8, ZDHHC15, ZDHHC9, ZEB2, ZFHX4, ZFP57, ZFX, ZFYVE26, ZIC1, ZIC2, ZIC3, ZMPSTE24, ZMYM2, ZMYM3, ZMYM6, ZMYND11, ZMYND12, ZNF148, ZNF335, ZNF41, ZNF425, ZNF526, ZNF592, ZNF599, ZNF674, ZNF711, ZNF713, ZNF81, ZSWIM6